A KEGG ortholog group

## Reactions catalysed
  trans,trans-Farnesyl diphosphate <=> 5-Epiaristolochene + Diphosphate (R09574)

## Pathways
  Sesquiterpenoid and triterpenoid biosynthesis (map00909)

## Functional classification
  Enzymes > 4. Lyases > 4.2  Carbon-oxygen lyases > 4.2.3  Acting on phosphates > 4.2.3.61  5-epiaristolochene synthase
  Enzymes > 4. Lyases > 4.2  Carbon-oxygen lyases > 4.2.3  Acting on phosphates > 4.2.3.226  (+)-2-epi-prezizaene synthase
  Enzymes > 4. Lyases > 4.2  Carbon-oxygen lyases > 4.2.3  Acting on phosphates > 4.2.3.227  (-)-alpha-cedrene synthase

This ortholog is 5-epiaristolochene/(+)-2-epi-prezizaene/(-)-alpha-cedrene synthase.
KEGG ortholog K15804
Symbol: EAS
EC: 4.2.3.61, 4.2.3.226, 4.2.3.227

## References
  Starks CM et al. Structural basis for cyclic terpene biosynthesis by tobacco 5-epi-aristolochene synthase. Science 277:1815-20 (1997) PMID:9295271
  Noel JP et al. Structural elucidation of cisoid and transoid cyclization pathways of a sesquiterpene synthase using 2-fluorofarnesyl diphosphates. ACS Chem Biol 5:377-92 (2010) doi:10.1021/cb900295g
